DCAF7
Type: protein
Organism: Homo sapiens
Identifier: P61962
Protein name: DDB1- and CUL4-associated factor 7

Targets:
DCAF7 up-regulates the activity of DYRK1A by binding. PMID 14593110
DCAF7 up-regulates the activity of DYRK1B by binding. PMID 14593110
DCAF7 represses the expression of GLI1 by transcriptional regulation (indirect). PMID 16887337